Candidate Homo sapiens genes, from OCR of the figure and alias matching: COX6A2, MAPK1, COX6A1, COX5B, COX5A, MAPK14, COX6B2, COX4I1, GRIN3A, IL1R1, COX8C, MAPK11, MAPK12, COX4I2, COX7B2, MAPK13, GRIN1, COX6B1, MAPK9, COX11, COX8A, MAPK10, COX15, GRIN3B, COX7A2, MAPK8, COX17, COX10, GRIN2D, COX7B, COX7A1, AP5B1, GRIN2C, GRIN2B, GRIN2A, MAPK3

Caption: Schematic displays hypothesized pre- and post-synaptic signaling pathways activated by IL-1β to induce synapse loss. Blunt lines and arrows, respectively denote conclusions based on the inhibitory and activating treatments tested in this study. Aspects of the model based on published reports are labeled numerically. 1) IL-1R activation results in the activation of Src family kinases (SFK) (;(). 2) SFKs phosphorylate and increase the sensitivity of NMDA receptors to glutamate (). 3) Increased Ca2+ influx via NMDA receptors activates the ubiquitin-proteasome pathway to produce synapse loss (; ). IL1-R activation in neurons (4) () and astrocytes (5) () leads to p38 MAPK mediated transcription of the COX2 gene. 6) PGE2 activation of presynaptic EP2 receptors increases the release of glutamate ().
Paper: Synapse Loss Induced by Interleukin-1β Requires Pre- and Post-Synaptic Mechanisms. Anjuli Mishra, et al. J Neuroimmune Pharmacol. ;7(3):571-578. PMC3415563, Fig. 6
Pathway figure: Schematic displays hypothesized pre- and post-synaptic signaling pathways activated by IL-1B to induce synapse loss
